ModelSEED biochemistry: compounds

4-Nitrobiphenyl (cpd20729): formula C12H9NO2, charge 0, mass 199.0; SMILES O=[N+]([O-])c1ccc(-c2ccccc2)cc1; InChIKey BAJQRLZAPXASRD-UHFFFAOYSA-N; synonyms 4-Nitro-1,1'-biphenyl; KEGG C19473
2-Nitronaphthalene (cpd20730): formula C10H7NO2, charge 0, mass 173.0; SMILES O=[N+]([O-])c1ccc2ccccc2c1; InChIKey ZJYJZEAJZXVAMF-UHFFFAOYSA-N; KEGG C19474
3-Nitroperylene (cpd20731): formula C20H11NO2, charge 0, mass 297.0; SMILES O=[N+]([O-])c1ccc2c3cccc4cccc(c5cccc1c52)c43; InChIKey QZJXXFWGAGHMGG-UHFFFAOYSA-N; KEGG C19475
2-Nitropyrene (cpd20732): formula C16H9NO2, charge 0, mass 247.0; SMILES O=[N+]([O-])c1cc2ccc3cccc4ccc(c1)c2c34; InChIKey MAZCGYFIOOIVHE-UHFFFAOYSA-N; KEGG C19476
N'-Nitrosoanabasine (cpd20733): formula C10H13N3O, charge 0, mass 191.0; SMILES O=NN1CCCCC1c1cccnc1; InChIKey BXYPVKMROLGXJI-UHFFFAOYSA-N; synonyms 3-(1-Nitroso-2-piperidinyl)-pyridine; KEGG C19477
N'-Nitrosoanatabine (cpd20734): formula C10H11N3O, charge 0, mass 189.0; SMILES O=NN1C=CCC[C@@H]1c1cccnc1; InChIKey DBDSNSPWDDZRQK-SNVBAGLBSA-N; synonyms NAT; KEGG C19478
para-Nitrosodiphenylamine (cpd20735): formula C12H10N2O, charge 0, mass 198.0; SMILES O=Nc1ccc(Nc2ccccc2)cc1; InChIKey OIJHFHYPXWSVPF-UHFFFAOYSA-N; synonyms 4-Nitroso-N-phenyl-benzenamine; KEGG C19479
N-Nitrosofolic acid (cpd20736): formula C19H16N8O7, charge -2, mass 470.0; SMILES Nc1nc2ncc(CNc3ccc(C(=O)N(N=O)[C@@H](CCC(=O)[O-])C(=O)[O-])cc3)nc2c(=O)[nH]1; InChIKey QPQDSWYBXPBZPJ-LBPRGKRZSA-L; synonyms N-[4-[[(2-amino-1,4-dihydro-4-oxo-6-pteridinyl)-L-Glutamic acid; KEGG C19480
N-Nitrosoguvacine (cpd20737): formula C6H7N2O3, charge -1, mass 156.0; SMILES O=NN1CCC=C(C(=O)[O-])C1; InChIKey XAZBVEFQMFZFEZ-UHFFFAOYSA-M; KEGG C19481
N-Nitrosoguvacoline (cpd20738): formula C7H10N2O3, charge 0, mass 170.0; SMILES COC(=O)C1=CCCN(N=O)C1; InChIKey NXEUEKXJAAVKCT-UHFFFAOYSA-N; KEGG C19482
N-Nitrosohydroxyproline (cpd20739): formula C5H7N2O4, charge -1, mass 160.0; SMILES O=NN1C[C@H](O)C[C@H]1C(=O)[O-]; InChIKey ABVBOWJCKJGCJM-DMTCNVIQSA-M; synonyms 4-Hydroxy-1-nitroso-L-proline; KEGG C19483
3-(N-Nitrosomethylamino)propionaldehyde (cpd20740): formula C4H8N2O2, charge 0, mass 116.0; SMILES CN(CCC=O)N=O; InChIKey CQGSPCLZUXSVHE-UHFFFAOYSA-N; synonyms 3-(Methylnitrosoamino)-propanal; KEGG C19484
N-Nitrosoproline (cpd20741): formula C5H7N2O3, charge -1, mass 144.0; SMILES O=NN1CCC[C@H]1C(=O)[O-]; InChIKey WLKPHJWEIIAIFW-BYPYZUCNSA-M; synonyms 1-Nitroso-L-proline; KEGG C19485
3-Nitrotoluene (cpd20742): formula C7H7NO2, charge 0, mass 137.0; SMILES Cc1cccc([N+](=O)[O-])c1; InChIKey QZYHIOPPLUPUJF-UHFFFAOYSA-N; synonyms 1-methyl-3-nitrobenzene; 3-Nitrotoluol; m-Nitrotoluol; m-methylnitrobenzene; m-nitrotoluene; meta-Nitrotoluol; KEGG C19486; MetaCyc 3-NITROTOLUENE; ChEBI 39931; reaction: NADH + O2 + H+ + 3-Nitrotoluene => NAD + Nitrite + 4-Methylcatechol (rxn25168)
Nitrovin (cpd20743): formula C14H13N6O6, charge 1, mass 360.0; SMILES NC(=[NH2+])NN=C(/C=C/c1ccc([N+](=O)[O-])o1)/C=C/c1ccc([N+](=O)[O-])o1; InChIKey XQCFHQBGMWUEMY-ZPUQHVIOSA-O; synonyms Difurazone; KEGG C19487
Nylon 6 (cpd20748): formula C6H11NOR2, charge 0; synonyms Policapram; KEGG C19492
Estradiol mustard (cpd20749): formula C42H50Cl4N2O4, charge 0, mass 786.0; SMILES C[C@]12CC[C@@H]3c4ccc(OC(=O)Cc5ccc(N(CCCl)CCCl)cc5)cc4CC[C@H]3[C@@H]1CC[C@@H]2OC(=O)Cc1ccc(N(CCCl)CCCl)cc1; InChIKey LRSFXIJGHRPOQQ-VZRQQIPSSA-N; synonyms Oestradiol mustard; KEGG C19493
Oxyphenbutazone (cpd20750): formula C19H19N2O3, charge -1, mass 323.0; SMILES CCCCc1c([O-])n(-c2ccc(O)cc2)n(-c2ccccc2)c1=O; InChIKey GFMGHHYHOFNBHB-UHFFFAOYSA-M; synonyms 1-(p-Hydroxyphenyl)-2-phenyl-4-butyl-3,5-pyrazolidinedione; 1-Phenyl-2-(p-hydroxyphenyl)-3,5-dioxo-4-butylpyrazolidine; 1-Phenyl-2-(p-hydroxyphenyl)-3,5-dioxo-4-n-butylpyrazolidine; 3,5-Dioxo-1-phenyl-2-(p-hydroxyphenyl)-4-N-butylpyrazolidene; 4-Butyl-1-(4-hydroxyphenyl)-2-phenyl-3,5-pyrazolidinedione; 4-Butyl-1-(p-hydroxyphenyl)-2-phenyl-3,5-pyrazolidinedione; 4-Butyl-2-(4-hydroxyphenyl)-1-phenyl-3,5-dioxopyrazolidine; 4-Butyl-2-(p-hydroxyphenyl)-1-phenyl-3,5-pyrazolidinedione; KEGG C19494; MetaCyc CPD-25163
Pentachloroethane (cpd20751): formula C2HCl5, charge 0, mass 200.0; SMILES ClC(Cl)C(Cl)(Cl)Cl; InChIKey BNIXVQGCZULYKV-UHFFFAOYSA-N; synonyms 1,1,1,2,2-Pentachloro-ethane; KEGG C19496; MetaCyc PENTACHLOROETHANE
Perylene (cpd20752): formula C20H12, charge 0, mass 252.0; SMILES c1cc2cccc3c4cccc5cccc(c(c1)c23)c54; InChIKey CSHWQDPOILHKBI-UHFFFAOYSA-N; KEGG C19497
Phenicarbazide (cpd20753): formula C7H9N3O, charge 0, mass 151.0; SMILES NC(=O)NNc1ccccc1; InChIKey AVKHCKXGKPAGEI-UHFFFAOYSA-N; KEGG C19498
para-Phenylenediamine (cpd20754): formula C6H8N2, charge 0, mass 108.0; SMILES Nc1ccc(N)cc1; InChIKey CBCKQZAAMUWICA-UHFFFAOYSA-N; synonyms 1,4-Benzenediamine; 4-aminoaniline; 4-aminobenzylamine; p-phenylenediamine; KEGG C19499; MetaCyc CPD-10835
Picene (cpd20755): formula C22H14, charge 0, mass 278.0; SMILES c1ccc2c(c1)ccc1c2ccc2c3ccccc3ccc21; InChIKey GBROPGWFBFCKAG-UHFFFAOYSA-N; synonyms Benzo[a]chrysene; KEGG C19500
Polyacrylic acid (cpd20756): formula C3H3O2, charge -1; KEGG C19501
Polychloroprene (cpd20757): formula C4H5Cl, charge 0; KEGG C19502
Polyethylene (cpd20758): formula C9H18R2, charge 0; SMILES *CCCCCCCCC*; synonyms poly(eth-1-ene); poly(ethene); poly(ethylene); KEGG C19503; MetaCyc CPD-23217
Polymethyl methacrylate (cpd20759): formula C5H8O2, charge 0; KEGG C19504
Polipropene 25 (cpd20760): formula C14H28R2, charge 0; SMILES *C(C)CC(C)CC(C)CC(C)CC(*)C; synonyms Polypropylene; poly(1-methylethylene); poly(prop-1-ene); poly(propene); poly(propylene); KEGG C19505; MetaCyc CPD-23216
Polystyrene (cpd20761): formula C8H8, charge 0; KEGG C19506
Polytetrafluoroethylene (cpd20762): formula C2F4R2, charge 0; synonyms Polytef; KEGG C19507
Polyvinyl chloride (cpd20763): formula C2H3Cl, charge 0; KEGG C19508
Polyvinyl pyrrolidone (cpd20764): formula C6H9NOR2, charge 0; synonyms Povidone; KEGG C19509
Ponceau SX (cpd20765): formula C18H13N2Na2O7S2, charge -1; SMILES Cc1cc(C)c(S(=O)(=O)[O-])cc1/N=N/c1cc([O-])c2ccccc2c1S(=O)(=O)[O-].[Na+].[Na+]; InChIKey UBCRUPQPEJKSMS-LLIZZRELSA-K; synonyms C.I. 14700; KEGG C19510
Potassium bis(2-hydroxyethyl)dithiocarbamate (cpd20766): formula C5H10KNO2S2, charge 0; SMILES OCCN(CCO)C(=S)[S-].[K+]; InChIKey JGNZPIJKQREYSO-UHFFFAOYSA-M; synonyms Bis(2-hydroxyethyl)dithiocarbamic acid, potassium salt; KEGG C19511
Prednimustine (cpd20767): formula C35H45Cl2NO6, charge 0, mass 645.0; SMILES C[C@]12C=CC(=O)C=C1CC[C@@H]1[C@@H]2[C@@H](O)C[C@@]2(C)[C@H]1CC[C@]2(O)C(=O)COC(=O)CCCc1ccc(N(CCCl)CCCl)cc1; InChIKey HFVNWDWLWUCIHC-GUPDPFMOSA-N; KEGG C19512
Pronetalol hydrochloride (cpd20768): formula C15H20ClNO, charge 0; SMILES CC(C)[NH2+]CC(O)c1ccc2ccccc2c1.[Cl-]; InChIKey QONLGXRPRAIDGI-UHFFFAOYSA-N; KEGG C19513
n-Propyl carbamate (cpd20769): formula C4H9NO2, charge 0, mass 103.0; SMILES CCCOC(N)=O; InChIKey YNTOKMNHRPSGFU-UHFFFAOYSA-N; KEGG C19514
Ptaquiloside (cpd20770): formula C20H30O8, charge 0, mass 398.0; SMILES CC1=C[C@]2(O[C@@H]3O[C@H](CO)[C@@H](O)[C@H](O)[C@H]3O)C[C@@H](C)C(=O)C2[C@](C)(O)C12CC2; InChIKey GPHSJPVUEZFIDE-VGFVQWJBSA-N; synonyms Braxin C; KEGG C19515
Pyrido[3,4-c]psoralen (cpd20771): formula C14H7NO3, charge 0, mass 237.0; SMILES O=c1oc2cc3occc3cc2c2ccncc12; InChIKey PMLPQOIOSQFFPW-UHFFFAOYSA-N; KEGG C19516
Rhodamine B (cpd20772): formula C28H30ClN2O3, charge -1; SMILES CCN(CC)c1ccc2c(-c3ccccc3C(=O)[O-])c3ccc(N(CC)CC)cc3[o+]c2c1.[Cl-]; InChIKey PYWVYCXTNDRMGF-UHFFFAOYSA-M; KEGG C19517
Ripazepam (cpd20773): formula C15H16N4O, charge 0, mass 268.0; SMILES CCn1nc(C)c2c1C(c1ccccc1)=NCC(=O)N2; InChIKey YFHYNLHGFKXAIQ-UHFFFAOYSA-N; KEGG C19518
Saccharated iron oxide (cpd20774): synonyms Ferric oxide, saccharated; Iron sucrose; KEGG C19519
Scarlet Red (cpd20775): formula C24H20N4O, charge 0, mass 380.0; SMILES Cc1ccccc1/N=N/c1ccc(/N=N/c2c(O)ccc3ccccc23)c(C)c1; InChIKey RCTGMCJBQGBLKT-PAMTUDGESA-N; synonyms 1-[2-[2-Methyl-4-[2-(2-methylphenyl)diazenyl]phenyl]diazenyl]-2-naphthalenol; KEGG C19520
Semicarbazide hydrochloride (cpd20776): formula CH5ClN3O, charge -1; SMILES NNC(N)=O.[Cl-]; InChIKey XHQYBDSXTDXSHY-UHFFFAOYSA-M; KEGG C19521
Sepiolite (cpd20777): formula H14Mg4O23Si6, charge 0; KEGG C19522
Sodium chlorite (cpd20778): formula ClNaO2, charge 0; SMILES [Na+].O=[Cl-]=O; InChIKey UKLNMMHNWFDKNT-UHFFFAOYSA-M; synonyms Textone; KEGG C19523
Succinic anhydride (cpd20779): formula C4H4O3, charge 0, mass 100.0; SMILES Oc1ccc(O)o1; InChIKey FNKQFBWKNIGIOS-UHFFFAOYSA-N; synonyms Dihydro-2,5-furandione; KEGG C19524
Sudan I (cpd20780): formula C16H12N2O, charge 0, mass 248.0; SMILES Oc1ccc2ccccc2c1/N=N/c1ccccc1; InChIKey MRQIXHXHHPWVIL-ISLYRVAYSA-N; synonyms C.I. Solvent Yellow 14; KEGG C19525
Sudan II (cpd20781): formula C18H16N2O, charge 0, mass 276.0; SMILES Cc1ccc(/N=N/c2c(O)ccc3ccccc23)c(C)c1; InChIKey JBTHDAVBDKKSRW-FMQUCBEESA-N; synonyms C.I. Solvent Orange 7; KEGG C19526
Sudan III (cpd20782): formula C22H16N4O, charge 0, mass 352.0; SMILES Oc1ccc2ccccc2c1/N=N/c1ccc(/N=N/c2ccccc2)cc1; InChIKey FHNINJWBTRXEBC-QSZPNPOGSA-N; synonyms C.I. Solvent Red 23; KEGG C19527
Sudan Brown RR (cpd20783): formula C16H14N4, charge 0, mass 262.0; SMILES Nc1ccc(/N=N/c2cccc3ccccc23)c(N)c1; InChIKey AHWMWMNEYBHQNL-FMQUCBEESA-N; synonyms 4-[2-(1-Naphthalenyl)diazenyl]-1,3-benzenediamine; C.I. 11285; KEGG C19528
Sudan Red 7B (cpd20784): formula C24H21N5, charge 0, mass 379.0; SMILES CCNc1ccc2ccccc2c1/N=N/c1ccc(/N=N/c2ccccc2)cc1; InChIKey VKWNTWQXVLKCSG-ZDXBJJIESA-N; synonyms C.I. Solvent Red 19; N-Ethyl-1-[2-[4-(2-phenyldiazenyl)phenyl]diazenyl]-2-naphthalenamine; Oil Violet; KEGG C19529
Sunset Yellow FCF (cpd20786): formula C16H10N2Na2O7S2, charge 0; SMILES O=S(=O)([O-])c1ccc(/N=N/c2c(O)ccc3cc(S(=O)(=O)[O-])ccc23)cc1.[Na+].[Na+]; InChIKey OIQPTROHQCGFEF-QIKYXUGXSA-L; synonyms C.I. Food Yellow 3; Food yellow No.5; KEGG C19531
Strobane (cpd20787): synonyms Terpene polychlorinates; KEGG C19532
2,2',5,5'-Tetrachlorobenzidine (cpd20788): formula C12H8Cl4N2, charge 0, mass 320.0; SMILES Nc1cc(Cl)c(-c2cc(Cl)c(N)cc2Cl)cc1Cl; InChIKey UXOXUHMFQZEAFR-UHFFFAOYSA-N; KEGG C19533
1,1,2,2-Tetrachloroethane (cpd20789): formula C2H2Cl4, charge 0, mass 166.0; SMILES ClC(Cl)C(Cl)Cl; InChIKey QPFMBZIOSGYJDE-UHFFFAOYSA-N; synonyms Tetrachloroethane; KEGG C19534; MetaCyc 1122-TETRACHLOROETHANE
Trichloroacetonitrile (cpd20790): formula C2Cl3N, charge 0, mass 143.0; SMILES N#CC(Cl)(Cl)Cl; InChIKey DRUIESSIVFYOMK-UHFFFAOYSA-N; synonyms 2,2,2-Trichloro-acetonitrile; KEGG C19535
1,1,2-Trichloroethane (cpd20791): formula C2H3Cl3, charge 0, mass 132.0; SMILES ClCC(Cl)Cl; InChIKey UBOXGVDOUJQMTN-UHFFFAOYSA-N; KEGG C19536; MetaCyc 112-TRICHLOROETHANE
Triethylene glycol diglycidyl ether (cpd20792): formula C12H22O6, charge 0, mass 262.0; SMILES C(COCCOCC1CO1)OCCOCC1CO1; InChIKey UMILHIMHKXVDGH-UHFFFAOYSA-N; synonyms Etoglucid; KEGG C19537
4,4',6-Trimethylangelicin (cpd20793): formula C14H12O3, charge 0, mass 228.0; SMILES Cc1cc(=O)oc2c1cc(C)c1occ(C)c12; InChIKey ZARUKNQGJBWWBA-UHFFFAOYSA-N; KEGG C19538
2,4,5-Trimethylaniline (cpd20794): formula C9H13N, charge 0, mass 135.0; SMILES Cc1cc(C)c(N)cc1C; InChIKey BMIPMKQAAJKBKP-UHFFFAOYSA-N; KEGG C19539
2,4,6-Trimethylaniline (cpd20795): formula C9H13N, charge 0, mass 135.0; SMILES Cc1cc(C)c(N)c(C)c1; InChIKey KWVPRPSXBZNOHS-UHFFFAOYSA-N; KEGG C19540
Triphenylene (cpd20796): formula C18H12, charge 0, mass 228.0; SMILES c1ccc2c(c1)c1ccccc1c1ccccc21; InChIKey SLGBZMMZGDRARJ-UHFFFAOYSA-N; KEGG C19541
Triaziquone (cpd20797): formula C12H13N3O2, charge 0, mass 231.0; SMILES O=C1C=C(N2CC2)C(=O)C(N2CC2)=C1N1CC1; InChIKey PXSOHRWMIRDKMP-UHFFFAOYSA-N; synonyms Tris(aziridinyl)-para-benzoquinone; KEGG C19542
Tris(1-aziridinyl)phosphine oxide (cpd20798): formula C6H12N3OP, charge 0, mass 173.0; SMILES O=P(N1CC1)(N1CC1)N1CC1; InChIKey FYAMXEPQQLNQDM-UHFFFAOYSA-N; synonyms APO; TEPA; KEGG C19543
1,2,3-Tris(chloromethoxy)propane (cpd20799): formula C6H11Cl3O3, charge 0, mass 236.0; SMILES ClCOCC(COCCl)OCCl; InChIKey SWXSJBPKOPJPJL-UHFFFAOYSA-N; KEGG C19544